# fibroblast growth factor receptor substrate 2
KEGG ortholog K12461
Symbol: FRS2

[Pathways]
Thermogenesis (map04714)
Neurotrophin signaling pathway (map04722)
Proteoglycans in cancer (map05205)

[Functional classification]
KEGG Orthology (KO) > Brite Hierarchies > Protein families: signaling and cellular processes > Domain-containing proteins not elsewhere classified
Domain-containing proteins not elsewhere classified > Phosphotyrosine binding (PTB) domain-containing proteins > IRS related family proteins

[Genes in model organisms]
Homo sapiens (human): FRS2
Mus musculus (house mouse): Frs2
Rattus norvegicus (rat): Frs2
Danio rerio (zebrafish): frs2b, frs2a

[References]
Xu H et al. Novel recognition motif on fibroblast growth factor receptor mediates direct association and activation of SNT adapter proteins. J Biol Chem 273:17987-90 (1998) PMID:9660748
